Isoproterenol (part 6 of 10)
Rattus norvegicus, Comparative Toxicogenomics Database, MeSH D007545

- Isoproterenol results in decreased cell population proliferation, in Neuroglia, Cell Line, Tumor (PMID 10559386)
- Isoproterenol results in increased cell population proliferation, in Salivary Glands (PMID 3874657)
- Isoproterenol results in increased cell population proliferation, in Parotid Gland, Acinar Cells, Cells, Cultured (PMID 8484791)
- Isoproterenol results in increased cell population proliferation, in Submandibular Gland (PMID 10973565)
- Isoproterenol results in increased cell population proliferation, in Parotid Gland, Acinar Cells (PMID 1382416)
- N-(2-(4-bromocinnamylamino)ethyl)-5-isoquinolinesulfonamide inhibits the reaction [Isoproterenol inhibits the reaction [AGT protein results in increased cell population proliferation]], in Aorta, Muscle, Smooth, Vascular, Cells, Cultured (PMID 19483313)
- tin protoporphyrin IX inhibits the reaction [Isoproterenol inhibits the reaction [AGT protein results in increased cell population proliferation]], in Aorta, Muscle, Smooth, Vascular, Cells, Cultured (PMID 19483313)
- Apigenin inhibits the reaction [Isoproterenol results in decreased cell redox homeostasis], in Myoblasts, Cardiac, Cell Line (PMID 30152906)
- Isoproterenol results in decreased cell redox homeostasis, in Myoblasts, Cardiac, Cell Line (PMID 30152906)
- Isoproterenol results in decreased cell redox homeostasis, in Myocardium (PMID 32007421)
- [Isoproterenol results in decreased cell redox homeostasis] which results in decreased abundance of Antioxidants, in Myocardium (PMID 32007421)
- Rosuvastatin Calcium inhibits the reaction [Isoproterenol results in decreased cell redox homeostasis], in Myocardium (PMID 32007421)
- Rosuvastatin Calcium inhibits the reaction [[Isoproterenol results in decreased cell redox homeostasis] which results in decreased abundance of Antioxidants], in Myocardium (PMID 32007421)
- Tretinoin inhibits the reaction [Isoproterenol results in decreased cell redox homeostasis], in Myocardium (PMID 32007421)
- Tretinoin inhibits the reaction [[Isoproterenol results in decreased cell redox homeostasis] which results in decreased abundance of Antioxidants], in Myocardium (PMID 32007421)
- Hesperidin inhibits the reaction [[Streptozocin co-treated with Isoproterenol] affects cellular lipid catabolic process], in Myocardium (PMID 24954035)
- [Streptozocin co-treated with Isoproterenol] affects cellular lipid catabolic process, in Myocardium (PMID 24954035)
- 4-(2-methylthiophenyl)-N-(1,2,3,4-tetrahydronaphthalen-1-yl)-1-piperazinehexanamide inhibits the reaction [Isoproterenol results in decreased cellular metabolic process], in Myocytes, Cardiac, Cell Line (PMID 32329363)
- Acetylcysteine inhibits the reaction [Isoproterenol results in decreased cellular metabolic process], in Myocytes, Cardiac, Cell Line (PMID 32924446)
- Atorvastatin inhibits the reaction [Isoproterenol results in decreased cellular metabolic process], in Myocytes, Cardiac, Cell Line (PMID 32329363)
- Isoproterenol results in decreased cellular metabolic process, in Embryo, Mammalian, Myoblasts, Cell Line (PMID 32686902)
- Isoproterenol results in decreased cellular metabolic process, in Myocytes, Cardiac, Cell Line (PMID 32329363, 32924446)
- pifithrin inhibits the reaction [Isoproterenol results in decreased cellular metabolic process], in Myocytes, Cardiac, Cell Line (PMID 32924446)
- S100A9 protein affects the reaction [Isoproterenol results in decreased cellular metabolic process], in Myocytes, Cardiac, Cell Line (PMID 32924446)
- [SB 269970 co-treated with 4-(2-methylthiophenyl)-N-(1,2,3,4-tetrahydronaphthalen-1-yl)-1-piperazinehexanamide] inhibits the reaction [Isoproterenol results in decreased cellular metabolic process], in Myocytes, Cardiac, Cell Line (PMID 32329363)
- SB 269970 inhibits the reaction [Isoproterenol results in decreased cellular metabolic process], in Myocytes, Cardiac, Cell Line (PMID 32329363)
- swietenine inhibits the reaction [Isoproterenol results in decreased cellular metabolic process], in Embryo, Mammalian, Myoblasts, Cell Line (PMID 32686902)
- [Isoproterenol co-treated with Caffeine] results in decreased cGMP biosynthetic process, in Kidney (PMID 29447158)
- 7-hydroxycoumarin inhibits the reaction [Isoproterenol results in increased cholesterol biosynthetic process], in Heart (PMID 26995004)
- Isoproterenol results in increased cholesterol biosynthetic process, in Heart (PMID 26995004)
- Isoproterenol results in decreased cholesterol homeostasis, in Blood, Serum (PMID 33998037)
- nuciferine inhibits the reaction [Isoproterenol results in decreased cholesterol homeostasis], in Blood, Serum (PMID 33998037)
- 4-(2-methylthiophenyl)-N-(1,2,3,4-tetrahydronaphthalen-1-yl)-1-piperazinehexanamide inhibits the reaction [[[Dietary Fats co-treated with Isoproterenol] affects cholesterol metabolic process] which results in decreased abundance of Cholesterol, HDL], in Serum (PMID 32329363)
- 4-(2-methylthiophenyl)-N-(1,2,3,4-tetrahydronaphthalen-1-yl)-1-piperazinehexanamide inhibits the reaction [Dietary Fats promotes the reaction [[Isoproterenol affects cholesterol metabolic process] which results in increased abundance of Cholesterol]], in Serum (PMID 32329363)
- 4-(2-methylthiophenyl)-N-(1,2,3,4-tetrahydronaphthalen-1-yl)-1-piperazinehexanamide inhibits the reaction [Dietary Fats promotes the reaction [[Isoproterenol affects cholesterol metabolic process] which results in increased abundance of Cholesterol, LDL]], in Serum (PMID 32329363)
- 4-(2-methylthiophenyl)-N-(1,2,3,4-tetrahydronaphthalen-1-yl)-1-piperazinehexanamide inhibits the reaction [Isoproterenol promotes the reaction [[Dietary Fats affects cholesterol metabolic process] which results in increased abundance of Cholesterol, LDL]], in Serum (PMID 32329363)
- Arbutin inhibits the reaction [[Isoproterenol affects cholesterol metabolic process] which results in decreased abundance of Cholesterol, HDL], in Plasma (PMID 32757845)
- Arbutin inhibits the reaction [[Isoproterenol affects cholesterol metabolic process] which results in increased abundance of Cholesterol], in Heart (PMID 32757845)
- Arbutin inhibits the reaction [[Isoproterenol affects cholesterol metabolic process] which results in increased abundance of Cholesterol], in Liver (PMID 32757845)
- Arbutin inhibits the reaction [[Isoproterenol affects cholesterol metabolic process] which results in increased abundance of Cholesterol, LDL], in Plasma (PMID 32757845)
- Arbutin inhibits the reaction [[Isoproterenol affects cholesterol metabolic process] which results in increased abundance of Cholesterol, VLDL], in Plasma (PMID 32757845)
- Atorvastatin inhibits the reaction [[[Dietary Fats co-treated with Isoproterenol] affects cholesterol metabolic process] which results in decreased abundance of Cholesterol, HDL], in Serum (PMID 32329363)
- Atorvastatin inhibits the reaction [Dietary Fats promotes the reaction [[Isoproterenol affects cholesterol metabolic process] which results in increased abundance of Cholesterol]], in Serum (PMID 32329363)
- Atorvastatin inhibits the reaction [Dietary Fats promotes the reaction [[Isoproterenol affects cholesterol metabolic process] which results in increased abundance of Cholesterol, LDL]], in Serum (PMID 32329363)
- Atorvastatin inhibits the reaction [Isoproterenol promotes the reaction [[Dietary Fats affects cholesterol metabolic process] which results in increased abundance of Cholesterol, LDL]], in Serum (PMID 32329363)
- [Dietary Fats co-treated with Isoproterenol] affects cholesterol metabolic process, in Serum (PMID 32329363)
- [[Dietary Fats co-treated with Isoproterenol] affects cholesterol metabolic process] which results in decreased abundance of Cholesterol, HDL, in Serum (PMID 32329363)
- Dietary Fats promotes the reaction [[Isoproterenol affects cholesterol metabolic process] which results in increased abundance of Cholesterol], in Serum (PMID 32329363)
- Dietary Fats promotes the reaction [[Isoproterenol affects cholesterol metabolic process] which results in increased abundance of Cholesterol, LDL], in Serum (PMID 32329363)
- Isoproterenol affects cholesterol metabolic process, in Serum (PMID 32329363)
- Isoproterenol affects cholesterol metabolic process, in Plasma (PMID 32757845, 33242989)
- Isoproterenol affects cholesterol metabolic process, in Heart (PMID 32757845, 33242989)
- Isoproterenol affects cholesterol metabolic process, in Liver (PMID 32757845)
- [Isoproterenol affects cholesterol metabolic process] which results in decreased abundance of Cholesterol, HDL, in Plasma (PMID 32757845, 33242989)
- [Isoproterenol affects cholesterol metabolic process] which results in increased abundance of Cholesterol, in Serum (PMID 32329363)
- [Isoproterenol affects cholesterol metabolic process] which results in increased abundance of Cholesterol, in Plasma (PMID 33242989)
- [Isoproterenol affects cholesterol metabolic process] which results in increased abundance of Cholesterol, in Heart (PMID 32757845, 33242989)
- [Isoproterenol affects cholesterol metabolic process] which results in increased abundance of Cholesterol, in Liver (PMID 32757845)
- [Isoproterenol affects cholesterol metabolic process] which results in increased abundance of Cholesterol, LDL, in Plasma (PMID 32757845, 33242989)
- [Isoproterenol affects cholesterol metabolic process] which results in increased abundance of Cholesterol, LDL, in Serum (PMID 32329363)
- [Isoproterenol affects cholesterol metabolic process] which results in increased abundance of Cholesterol, VLDL, in Plasma (PMID 32757845, 33242989)
- Isoproterenol promotes the reaction [[Dietary Fats affects cholesterol metabolic process] which results in increased abundance of Cholesterol, LDL], in Serum (PMID 32329363)
- SB 269970 inhibits the reaction [4-(2-methylthiophenyl)-N-(1,2,3,4-tetrahydronaphthalen-1-yl)-1-piperazinehexanamide inhibits the reaction [Dietary Fats promotes the reaction [[Isoproterenol affects cholesterol metabolic process] which results in increased abundance of Cholesterol]]], in Serum (PMID 32329363)
- SB 269970 inhibits the reaction [4-(2-methylthiophenyl)-N-(1,2,3,4-tetrahydronaphthalen-1-yl)-1-piperazinehexanamide inhibits the reaction [Dietary Fats promotes the reaction [[Isoproterenol affects cholesterol metabolic process] which results in increased abundance of Cholesterol, LDL]]], in Serum (PMID 32329363)
- SB 269970 inhibits the reaction [4-(2-methylthiophenyl)-N-(1,2,3,4-tetrahydronaphthalen-1-yl)-1-piperazinehexanamide inhibits the reaction [Isoproterenol promotes the reaction [[Dietary Fats affects cholesterol metabolic process] which results in increased abundance of Cholesterol, LDL]]], in Serum (PMID 32329363)
- SB 269970 inhibits the reaction [Dietary Fats promotes the reaction [[Isoproterenol affects cholesterol metabolic process] which results in increased abundance of Cholesterol]], in Serum (PMID 32329363)
- SB 269970 inhibits the reaction [Dietary Fats promotes the reaction [[Isoproterenol affects cholesterol metabolic process] which results in increased abundance of Cholesterol, LDL]], in Serum (PMID 32329363)
- SB 269970 inhibits the reaction [Isoproterenol promotes the reaction [[Dietary Fats affects cholesterol metabolic process] which results in increased abundance of Cholesterol, LDL]], in Serum (PMID 32329363)
- zingiberene inhibits the reaction [[Isoproterenol affects cholesterol metabolic process] which results in decreased abundance of Cholesterol, HDL], in Plasma (PMID 33242989)
- zingiberene inhibits the reaction [[Isoproterenol affects cholesterol metabolic process] which results in increased abundance of Cholesterol], in Plasma (PMID 33242989)
- zingiberene inhibits the reaction [[Isoproterenol affects cholesterol metabolic process] which results in increased abundance of Cholesterol], in Heart (PMID 33242989)
- zingiberene inhibits the reaction [[Isoproterenol affects cholesterol metabolic process] which results in increased abundance of Cholesterol, LDL], in Plasma (PMID 33242989)
- zingiberene inhibits the reaction [[Isoproterenol affects cholesterol metabolic process] which results in increased abundance of Cholesterol, VLDL], in Plasma (PMID 33242989)
- Isoproterenol results in increased collagen biosynthetic process, in Heart (PMID 28526319)
- Arbutin inhibits the reaction [Isoproterenol results in increased collagen fibril organization], in Heart (PMID 32757845)
- Glyburide promotes the reaction [[Isoproterenol results in increased collagen fibril organization] which results in increased abundance of Hydroxyproline], in Heart (PMID 35305975)
- Isoproterenol results in increased collagen fibril organization, in Heart (PMID 32757845, 35305975)
- Isoproterenol results in increased collagen fibril organization, in Myocardium (PMID 36593721)
- [Isoproterenol results in increased collagen fibril organization] which results in increased abundance of Hydroxyproline, in Heart (PMID 35305975)
- protocatechuic acid inhibits the reaction [Isoproterenol results in increased collagen fibril organization], in Myocardium (PMID 36593721)
- pyrvinium inhibits the reaction [Glyburide promotes the reaction [[Isoproterenol results in increased collagen fibril organization] which results in increased abundance of Hydroxyproline]], in Heart (PMID 35305975)
- pyrvinium inhibits the reaction [[Isoproterenol results in increased collagen fibril organization] which results in increased abundance of Hydroxyproline], in Heart (PMID 35305975)
- 4-(2-methylthiophenyl)-N-(1,2,3,4-tetrahydronaphthalen-1-yl)-1-piperazinehexanamide inhibits the reaction [Dietary Fats promotes the reaction [Isoproterenol results in increased creatine kinase activity]], in Serum (PMID 32329363)
- 4-(2-methylthiophenyl)-N-(1,2,3,4-tetrahydronaphthalen-1-yl)-1-piperazinehexanamide inhibits the reaction [Isoproterenol promotes the reaction [Dietary Fats results in increased creatine kinase activity]], in Serum (PMID 32329363)
- 7-hydroxycoumarin inhibits the reaction [Isoproterenol results in increased creatine kinase activity], in Serum (PMID 26995004)
- alpha-pinene inhibits the reaction [Isoproterenol results in increased creatine kinase activity], in Serum (PMID 32602371)
- Atorvastatin inhibits the reaction [Dietary Fats promotes the reaction [Isoproterenol results in increased creatine kinase activity]], in Serum (PMID 32329363)
- Atorvastatin inhibits the reaction [Isoproterenol promotes the reaction [Dietary Fats results in increased creatine kinase activity]], in Serum (PMID 32329363)
- Berberine inhibits the reaction [Isoproterenol results in increased creatine kinase activity], in Blood, Serum (PMID 38981847)
- Carvedilol inhibits the reaction [Isoproterenol results in increased creatine kinase activity], in Plasma (PMID 25496245)
- caryophyllene inhibits the reaction [Isoproterenol results in increased creatine kinase activity], in Serum (PMID 34816538)
- Dietary Fats promotes the reaction [Isoproterenol results in increased creatine kinase activity], in Serum (PMID 32329363)
- ferruginol inhibits the reaction [Isoproterenol results in increased creatine kinase activity], in Serum (PMID 32946155)
- imetit inhibits the reaction [Isoproterenol results in increased creatine kinase activity], in Plasma (PMID 25496245)
- Isoproterenol promotes the reaction [Dietary Fats results in increased creatine kinase activity], in Serum (PMID 32329363)
- Isoproterenol results in increased creatine kinase activity, in Serum (PMID 24117263, 25794854, 26721194)
- Isoproterenol results in increased creatine kinase activity, in Heart Atria (PMID 33238178)
- Isoproterenol results in increased creatine kinase activity, in Plasma (PMID 25496245)
- Isoproterenol results in increased creatine kinase activity, in Blood, Serum (PMID 38981847)
- Quercetin inhibits the reaction [Isoproterenol results in increased creatine kinase activity], in Serum (PMID 24117263)
- Rosuvastatin Calcium inhibits the reaction [Isoproterenol results in increased creatine kinase activity], in Serum (PMID 35130744)
- Rutin inhibits the reaction [Isoproterenol results in increased creatine kinase activity], in Serum (PMID 24117263)
- SB 269970 inhibits the reaction [4-(2-methylthiophenyl)-N-(1,2,3,4-tetrahydronaphthalen-1-yl)-1-piperazinehexanamide inhibits the reaction [Dietary Fats promotes the reaction [Isoproterenol results in increased creatine kinase activity]]], in Serum (PMID 32329363)
- SB 269970 inhibits the reaction [4-(2-methylthiophenyl)-N-(1,2,3,4-tetrahydronaphthalen-1-yl)-1-piperazinehexanamide inhibits the reaction [Isoproterenol promotes the reaction [Dietary Fats results in increased creatine kinase activity]]], in Serum (PMID 32329363)
- SB 269970 promotes the reaction [Dietary Fats promotes the reaction [Isoproterenol results in increased creatine kinase activity]], in Serum (PMID 32329363)
- SB 269970 promotes the reaction [Isoproterenol promotes the reaction [Dietary Fats results in increased creatine kinase activity]], in Serum (PMID 32329363)
- sinapinic acid inhibits the reaction [Isoproterenol results in increased creatine kinase activity], in Serum (PMID 32627257)
- Thymol inhibits the reaction [Isoproterenol results in increased creatine kinase activity], in Serum (PMID 26721194)
- Valsartan inhibits the reaction [Isoproterenol results in increased creatine kinase activity], in Serum (PMID 24117263)
- Vanillic Acid inhibits the reaction [Isoproterenol results in increased creatine kinase activity], in Serum (PMID 25794854)
- zingiberene inhibits the reaction [Isoproterenol results in increased creatine kinase activity], in Serum (PMID 33242989)
- Isoproterenol results in decreased cytochrome-c oxidase activity, in Myocytes, Cardiac, Mitochondria (PMID 27491814)
- Isoproterenol results in decreased cytochrome-c oxidase activity, in Heart, Mitochondria (PMID 32627257, 32865837)
- Isoproterenol results in decreased cytochrome-c oxidase activity, in Corpus Striatum, Mitochondria (PMID 32865837)
- Isoproterenol results in decreased cytochrome-c oxidase activity, in Blood, Mitochondria (PMID 32865837)
- sinapinic acid inhibits the reaction [Isoproterenol results in decreased cytochrome-c oxidase activity], in Heart, Mitochondria (PMID 32627257)
- sodium thiosulfate inhibits the reaction [Isoproterenol results in decreased cytochrome-c oxidase activity], in Heart, Mitochondria (PMID 32865837)
- sodium thiosulfate inhibits the reaction [Isoproterenol results in decreased cytochrome-c oxidase activity], in Corpus Striatum, Mitochondria (PMID 32865837)
- sodium thiosulfate inhibits the reaction [Isoproterenol results in decreased cytochrome-c oxidase activity], in Blood, Mitochondria (PMID 32865837)
- G3BP2 protein promotes the reaction [Isoproterenol results in decreased cytoplasmic sequestering of NF-kappaB], in Myocytes, Cardiac, Cells, Cultured (PMID 28816235)
- Isoproterenol results in decreased cytoplasmic sequestering of NF-kappaB, in Myocytes, Cardiac, Cells, Cultured (PMID 28816235)
- pyrrolidine dithiocarbamic acid inhibits the reaction [Isoproterenol results in decreased cytoplasmic sequestering of NF-kappaB], in Myocytes, Cardiac, Cells, Cultured (PMID 28816235)
- Isoproterenol affects deoxyguanosine metabolic process, in Heart (PMID 32924446)
- [Isoproterenol affects deoxyguanosine metabolic process] which results in decreased abundance of 8-Hydroxy-2'-Deoxyguanosine, in Heart (PMID 32924446)
- caryophyllene inhibits the reaction [[Isoproterenol results in increased detection of oxidative stress] which results in increased abundance of Thiobarbituric Acid Reactive Substances], in Heart (PMID 34816538)
- Glyburide promotes the reaction [[Isoproterenol results in increased detection of oxidative stress] which results in decreased abundance of Glutathione], in Heart (PMID 35305975)
- Glyburide promotes the reaction [[Isoproterenol results in increased detection of oxidative stress] which results in decreased activity of CAT protein], in Heart (PMID 35305975)
- Glyburide promotes the reaction [[Isoproterenol results in increased detection of oxidative stress] which results in decreased superoxide dismutase activity], in Heart (PMID 35305975)
- Glyburide promotes the reaction [[Isoproterenol results in increased detection of oxidative stress] which results in increased abundance of Malondialdehyde], in Heart (PMID 35305975)
- Glyburide promotes the reaction [[Isoproterenol results in increased detection of oxidative stress] which results in increased abundance of Nitric Oxide], in Heart (PMID 35305975)
- [Isoproterenol affects detection of oxidative stress] which results in increased abundance of Nitric Oxide, in Myocardium (PMID 37806379)
- Isoproterenol results in increased detection of oxidative stress, in Heart (PMID 34816538, 35305975, 36414029)
- Isoproterenol results in increased detection of oxidative stress, in Myocardium (PMID 37806379)
- Isoproterenol results in increased detection of oxidative stress, in Plasma (PMID 38439645)
- [Isoproterenol results in increased detection of oxidative stress] which results in decreased abundance of Ascorbic Acid, in Plasma (PMID 38439645)
- [Isoproterenol results in increased detection of oxidative stress] which results in decreased abundance of Glutathione, in Heart (PMID 35305975, 36414029)
- [Isoproterenol results in increased detection of oxidative stress] which results in decreased abundance of Glutathione, in Plasma (PMID 38439645)
- [Isoproterenol results in increased detection of oxidative stress] which results in decreased abundance of Vitamin E, in Plasma (PMID 38439645)
- [Isoproterenol results in increased detection of oxidative stress] which results in decreased activity of CAT protein, in Heart (PMID 35305975)
- [Isoproterenol results in increased detection of oxidative stress] which results in decreased superoxide dismutase activity, in Heart (PMID 35305975)
- [Isoproterenol results in increased detection of oxidative stress] which results in increased abundance of 8-Hydroxy-2'-Deoxyguanosine, in Myocardium (PMID 37806379)
- [Isoproterenol results in increased detection of oxidative stress] which results in increased abundance of Malondialdehyde, in Heart (PMID 35305975, 36414029)
- [Isoproterenol results in increased detection of oxidative stress] which results in increased abundance of Malondialdehyde, in Myocardium (PMID 37806379)
- [Isoproterenol results in increased detection of oxidative stress] which results in increased abundance of Nitric Oxide, in Heart (PMID 35305975, 36593721)
- [Isoproterenol results in increased detection of oxidative stress] which results in increased abundance of Thiobarbituric Acid Reactive Substances, in Heart (PMID 34816538)
- [Isoproterenol results in increased detection of oxidative stress] which results in increased abundance of Thiobarbituric Acid Reactive Substances, in Plasma (PMID 38439645)
- p-coumaric acid inhibits the reaction [[Isoproterenol results in increased detection of oxidative stress] which results in decreased abundance of Ascorbic Acid], in Plasma (PMID 38439645)
- p-coumaric acid inhibits the reaction [[Isoproterenol results in increased detection of oxidative stress] which results in decreased abundance of Glutathione], in Plasma (PMID 38439645)
- p-coumaric acid inhibits the reaction [[Isoproterenol results in increased detection of oxidative stress] which results in decreased abundance of Vitamin E], in Plasma (PMID 38439645)
- p-coumaric acid inhibits the reaction [[Isoproterenol results in increased detection of oxidative stress] which results in increased abundance of Thiobarbituric Acid Reactive Substances], in Plasma (PMID 38439645)
- protocatechuic acid inhibits the reaction [[Isoproterenol results in increased detection of oxidative stress] which results in increased abundance of Nitric Oxide], in Heart (PMID 36593721)
- punicalagin inhibits the reaction [Isoproterenol results in increased detection of oxidative stress], in Myocardium (PMID 37806379)
- punicalagin inhibits the reaction [[Isoproterenol results in increased detection of oxidative stress] which results in increased abundance of 8-Hydroxy-2'-Deoxyguanosine], in Myocardium (PMID 37806379)
- punicalagin inhibits the reaction [[Isoproterenol results in increased detection of oxidative stress] which results in increased abundance of Malondialdehyde], in Myocardium (PMID 37806379)
- punicalagin inhibits the reaction [[Isoproterenol results in increased detection of oxidative stress] which results in increased abundance of Nitric Oxide], in Myocardium (PMID 37806379)
- pyrvinium inhibits the reaction [Glyburide promotes the reaction [[Isoproterenol results in increased detection of oxidative stress] which results in decreased abundance of Glutathione]], in Heart (PMID 35305975)
- pyrvinium inhibits the reaction [Glyburide promotes the reaction [[Isoproterenol results in increased detection of oxidative stress] which results in decreased activity of CAT protein]], in Heart (PMID 35305975)
- pyrvinium inhibits the reaction [Glyburide promotes the reaction [[Isoproterenol results in increased detection of oxidative stress] which results in decreased superoxide dismutase activity]], in Heart (PMID 35305975)
- pyrvinium inhibits the reaction [Glyburide promotes the reaction [[Isoproterenol results in increased detection of oxidative stress] which results in increased abundance of Malondialdehyde]], in Heart (PMID 35305975)
- pyrvinium inhibits the reaction [Glyburide promotes the reaction [[Isoproterenol results in increased detection of oxidative stress] which results in increased abundance of Nitric Oxide]], in Heart (PMID 35305975)
- pyrvinium inhibits the reaction [[Isoproterenol results in increased detection of oxidative stress] which results in decreased abundance of Glutathione], in Heart (PMID 35305975)
- pyrvinium inhibits the reaction [[Isoproterenol results in increased detection of oxidative stress] which results in decreased activity of CAT protein], in Heart (PMID 35305975)
- pyrvinium inhibits the reaction [[Isoproterenol results in increased detection of oxidative stress] which results in decreased superoxide dismutase activity], in Heart (PMID 35305975)
- pyrvinium inhibits the reaction [[Isoproterenol results in increased detection of oxidative stress] which results in increased abundance of Malondialdehyde], in Heart (PMID 35305975)
- pyrvinium inhibits the reaction [[Isoproterenol results in increased detection of oxidative stress] which results in increased abundance of Nitric Oxide], in Heart (PMID 35305975)
- xanthone inhibits the reaction [[Isoproterenol results in increased detection of oxidative stress] which results in decreased abundance of Glutathione], in Heart (PMID 36414029)
- xanthone inhibits the reaction [[Isoproterenol results in increased detection of oxidative stress] which results in increased abundance of Malondialdehyde], in Heart (PMID 36414029)
- [N'-(1-(2-(4-(4,4,5,5-tetramethyl-1,3,2-dioxaborolan-2-yl)benzyloxy)phenyl)ethylidene)isonicotinohydrazide co-treated with Isoproterenol metabolite] results in increased detoxification of iron ion, in Myoblasts, Cardiac, Cell Line (PMID 27744045)
- Arbutin inhibits the reaction [Isoproterenol results in increased DNA catabolic process, endonucleolytic], in Muscle Cells (PMID 32757845)
- Isoproterenol results in increased DNA catabolic process, endonucleolytic, in Muscle Cells (PMID 32757845)
- Isoproterenol results in increased excitatory postsynaptic potential, in Amygdala, Neurons (PMID 9240393)
- Arbutin inhibits the reaction [[Isoproterenol affects fatty acid metabolic process] which results in increased abundance of Fatty Acids, Nonesterified], in Heart (PMID 32757845)
- Arbutin inhibits the reaction [[Isoproterenol affects fatty acid metabolic process] which results in increased abundance of Fatty Acids, Nonesterified], in Liver (PMID 32757845)
- Isoproterenol affects fatty acid metabolic process, in Heart (PMID 32757845, 32924446, 33242989)
- Isoproterenol affects fatty acid metabolic process, in Plasma (PMID 33242989)
- Isoproterenol affects fatty acid metabolic process, in Liver (PMID 32757845)
- [Isoproterenol affects fatty acid metabolic process] which results in decreased abundance of 3-hydroxydodecanoic acid, in Heart (PMID 32924446)
- [Isoproterenol affects fatty acid metabolic process] which results in decreased abundance of Thioctic Acid, in Heart (PMID 32924446)
